Organism: Saccharomyces cerevisiae S288C
EC: 2.1.1.360
Location: Nucleus
General function: Involved in histone-lysine N-methyltransferase activity
Specific function: Histone methyltransferase that specifically methylates histone H3 to form H3K79me. This methylation is required for telomere silencing and for the pachytene checkpoint during the meiotic cell cycle by allowing the recruitment of RAD9 to double strand breaks. Nucleosomes are preferred as substrate compared to free histones. Can bind to DNA (in vitro)

Pathways:
Lysine degradation (ec00310)

Metabolites:
S-Adenosyl-L-methionine

Gene Ontology:
Function: protein methyltransferase activity; protein-lysine N-methyltransferase activity; histone-lysine N-methyltransferase activity; catalytic activity; transferase activity; transferase activity, transferring one-carbon groups; methyltransferase activity

References:
PMID 9755194, PMID 9169867, PMID 11029058, PMID 12086673, PMID 12080090, PMID 12097318, PMID 12167634, PMID 12152067, PMID 14562106, PMID 12574507, PMID 15632126, PMID 16166626, PMID 18407956, PMID 15292170

Protein: Histone-lysine N-methyltransferase, H3 lysine-79 specific (DOT1, YDR440W, UniProt Q04089); also called Disrupter of telomere silencing protein 1, Histone H3-K79 methyltransferase, H3-K79-HMTase, Lysine N-methyltransferase 4